Pathway figure: The ILK signaling and its putative regulation by the micro-RNA-1 (miR-1)
Paper: Time course of gene expression during mouse skeletal muscle hypertrophy. Thomas Chaillou, et al. J Appl Physiol (1985). 2013 Oct 1;115(7):1065-1074. PMC3798821, F6
Candidate Mus musculus genes, from OCR of the figure and alias matching: Parva, Ilk, Snai2, Fn1, Ccnd1, Myc

Caption: Schematic representation of the ILK signaling and its putative regulation by the micro-RNA-1 (miR-1). This pathway was adapted from the pathway determined by Ingenuity Pathway Analysis and represents the main genes differentially regulated in response to 3–7 days of mechanical overload. The gene expression of these components of ILK signaling was determined by microarray and is presented in . As shown in , the gene expression of two members of insulin receptor substrate (IRS) family, IRS1 and SH2B2, is decreased and increased, respectively (represented by green in the figure). The gene expression of some components of myosin is either increased or decreased (represented by green in the figure; gene expression presented in ). The genes designated in purple are predicted targets of miR-1. ECM, extracellular matrix; PARVA, parvin-α; RTK, receptor tyrosine kinase; PI3K, phosphoinositide 3-kinase; GSK3, glycogen synthase kinase 3; FN1, fibronectin 1; SNAI2, snail homolog 2; CTN-β, β-catenin; CCND1, cyclin D1; MYC, v-myc myelocytomatosis viral oncogene homolog.
